Organism: Escherichia coli O8 (strain IAI1)

Sub-pathway: protein N(6)-(lipoyl)lysine from lipoate
Step 1 of 2: Lipoate-protein ligase A, gene lplA (ECIAI1_4609), UniProt B7LXU8, EC 6.3.1.20
  L-lysyl-[lipoyl-carrier protein] + (R)-lipoate + ATP = N(6)-[(R)-lipoyl]-L-lysyl-[lipoyl-carrier protein] + AMP + diphosphate + H(+) [RHEA:49288]
  Location: Cytoplasm
  Function: Catalyzes both the ATP-dependent activation of exogenously supplied lipoate to lipoyl-AMP and the transfer of the activated lipoyl onto the lipoyl domains of lipoate-dependent enzymes.
  Evidence for the pathway: by sequence model
Step 2 of 2: Lipoate-protein ligase A, gene lplA (ECIAI1_4609), UniProt B7LXU8, EC 6.3.1.20
  L-lysyl-[lipoyl-carrier protein] + (R)-lipoate + ATP = N(6)-[(R)-lipoyl]-L-lysyl-[lipoyl-carrier protein] + AMP + diphosphate + H(+) [RHEA:49288]
  Location: Cytoplasm
  Function: Catalyzes both the ATP-dependent activation of exogenously supplied lipoate to lipoyl-AMP and the transfer of the activated lipoyl onto the lipoyl domains of lipoate-dependent enzymes.
  Evidence for the pathway: by sequence model

Pathway: protein lipoylation via exogenous pathway (protein modification) in Escherichia coli O8 (strain IAI1).
